Organism: Homo sapiens
EC: 3.1.3.7
Location: Membrane; Single-pass membrane protein (Potential)
General function: Involved in inositol or phosphatidylinositol phosphatase activity
Specific function: May play a role in the formation of skeletal elements derived through endochondral ossification, possibly by clearing adenosine 3',5'-bisphosphate produced by Golgi sulfotransferases during glycosaminoglycan sulfation (By similarity).
Domains: Inositol_P (PF00459)

Reactions
Myo-inositol phosphate + Water = myo-Inositol + Phosphate (experimental data)
reaction R00508 (experimental data)
reaction R01185 (experimental data)
reaction R01186 (experimental data)
reaction R01187 (experimental data)

Associated metabolites
Magnesium; myo-Inositol; Water; Phosphate; Adenosine 3',5'-diphosphate; Adenosine monophosphate; Phosphoadenosine phosphosulfate; Adenosine phosphosulfate; myo-Inositol 6-phosphate; D-myo-Inositol 4-phosphate; myo-Inositol 1-phosphate

Pathways
Inositol phosphate metabolism (map00562); myo-inositol biosynthesis; Phosphatidylinositol signaling system (map04070); Sulfur metabolism (map00920)

Gene Ontology
Biological process: inositol biosynthetic process; chondrocyte development; endochondral ossification; embryonic digit morphogenesis; phosphatidylinositol phosphorylation; chondroitin sulfate metabolic process; post-embryonic development
Cellular component: Golgi apparatus; integral to membrane
Function: inositol or phosphatidylinositol phosphatase activity; phosphoric ester hydrolase activity; phosphatase activity; hydrolase activity; catalytic activity; hydrolase activity, acting on ester bonds
Molecular function: 3'-nucleotidase activity; inositol monophosphate 1-phosphatase activity; inositol monophosphate 3-phosphatase activity; inositol monophosphate 4-phosphatase activity; 3'(2'),5'-bisphosphate nucleotidase activity; metal ion binding

References
PMID 14702039, PMID 15489334

Protein: Inositol monophosphatase 3 (gene IMPAD1, UniProt Q9NX62, HMDBP08732, locus 8q12.1); also called IMP 3, IMPase 3, Inositol monophosphatase domain-containing protein 1, Inositol-1(or 4)-monophosphatase 3, Myo-inositol monophosphatase A3, Golgi 3-prime phosphoadenosine 5-prime phosphate 3-prime phosphatase, Golgi-resident PAP phosphatase, gPAPP